(3R)-hydroxy-(16Z,19Z,22Z,25Z,28Z,31Z)-tetratriacontahexaenoyl-CoA = (2E,16Z,19Z,22Z,25Z,28Z,31Z)-tetratriacontaheptaenoyl-CoA + H2O
Rhea reaction RHEA:39627

Participants:
- (3R)-hydroxy-(16Z,19Z,22Z,25Z,28Z,31Z)-tetratriacontahexaenoyl-CoA [(3R,16Z,19Z,22Z,25Z,28Z,31Z)-3-hydroxytetratriacontahexaenoyl-CoA(4−)]: CHEBI:76505; formula C55H86N7O18P3S, charge -4; SMILES CC/C=C\C/C=C\C/C=C\C/C=C\C/C=C\C/C=C\CCCCCCCCCCCC[C@@H](O)CC(=O)SCCNC(=O)CCNC(=O)[C@H](O)C(C)(C)COP(=O)([O-])OP(=O)([O-])OC[C@H]1O[C@@H](n2cnc3c(N)ncnc32)[C@H](O)[C@@H]1OP(=O)([O-])[O-]
- (2E,16Z,19Z,22Z,25Z,28Z,31Z)-tetratriacontaheptaenoyl-CoA [(2E,16Z,19Z,22Z,25Z,28Z,31Z)-tetratriacontaheptaenoyl-CoA(4−)]: CHEBI:76506; formula C55H84N7O17P3S, charge -4; SMILES CC/C=C\C/C=C\C/C=C\C/C=C\C/C=C\C/C=C\CCCCCCCCCCCC/C=C/C(=O)SCCNC(=O)CCNC(=O)[C@H](O)C(C)(C)COP(=O)([O-])OP(=O)([O-])OC[C@H]1O[C@@H](n2cnc3c(N)ncnc32)[C@H](O)[C@@H]1OP(=O)([O-])[O-]
- H2O [water]: CHEBI:15377; formula H2O, charge 0; SMILES O
Reaction SMILES (left to right): CC/C=C\C/C=C\C/C=C\C/C=C\C/C=C\C/C=C\CCCCCCCCCCCC[C@@H](O)CC(=O)SCCNC(=O)CCNC(=O)[C@H](O)C(C)(C)COP(=O)([O-])OP(=O)([O-])OC[C@H]1O[C@@H](N2C=NC3=C2N=CN=C3N)[C@H](O)[C@@H]1OP(=O)([O-])[O-]>>CC/C=C\C/C=C\C/C=C\C/C=C\C/C=C\C/C=C\CCCCCCCCCCCC/C=C/C(=O)SCCNC(=O)CCNC(=O)[C@H](O)C(C)(C)COP(=O)([O-])OP(=O)([O-])OC[C@H]1O[C@@H](N2C=NC3=C2N=CN=C3N)[C@H](O)[C@@H]1OP(=O)([O-])[O-].[H]O[H]
Status: approved, chemically balanced.
Gene Ontology function: GO:0080023 (2E)-enoyl-CoA hydratase activity
Specific form of: a (3R)-3-hydroxyacyl-CoA = a (2E)-enoyl-CoA + H2O (RHEA:26526)

Literature: PMID:18554506
